Neurogenesis regulation in the olfactory epithelium
Organism: Homo sapiens. WikiPathways WP5265.
Classified as: olfactory neuroblastoma; basal cell of olfactory epithelium; regulatory pathway pertinent to the brain; globose cell of olfactory epithelium; signaling pathway; Notch signaling pathway; regulatory pathway

Transcriptional regulatory network during neuronal and non-neuronal lineage in the olfactory epithelium.

Steps of the pathway:
- ERBB4 [extracellular region] is linked to NRG1 [extracellular region]
- ERBB4 [extracellular region] cleaves PSEN1 [extracellular region] (PMID 21195117)
- PSEN1 [extracellular region] -> NOTCH1 [extracellular region] (KEGG Pathway hsa04330)
- PSEN1 [extracellular region] -> APP [extracellular region] (WikiPathways WP5120)
- PSEN1 [extracellular region] is linked to NGF [extracellular region] (PMID 19012753, 30108454, 11158238)
- NOTCH1 [extracellular region] -> HEY1 [extracellular region] (KEGG Pathway hsa04330)
- NOTCH1 [extracellular region] -> HES1 [extracellular region] (KEGG Pathway hsa04330)
- NOTCH1 [extracellular region] -> PLXND1 [extracellular region] (Reactome R-HSA-9021450)
- HES1 [extracellular region] -> STAT3 [extracellular region] (PMID 34925319, 35640677)
- HES1 [extracellular region] -| NEUROG3 [extracellular region] (KEGG Pathway hsa04950)
- STAT3 [extracellular region] is linked to MYC (PMID 35645616, 35583004)
- STAT3 [extracellular region] is linked to IL17A (PMID 31421834, 35576719)
- STAT3 [extracellular region] -> SOX2 [extracellular region] (KEGG Pathway bta04550)
- STAT3 [extracellular region] is linked to NGF [extracellular region]
- NGF [extracellular region] -> NGFR [extracellular region] (KEGG Pathway hsa04020)
- NGFR [extracellular region] binds RTN4 [extracellular region] (PMID 28110636, 30201307)
- NGFR [extracellular region] -| APP [extracellular region] (PMID 26991827, 33258176)
- RTN4 [extracellular region] -> RTN4R [extracellular region] (PMID 34221810)
- APP [extracellular region] is linked to DAB1 [extracellular region] (PMID 19853035, 28298885)
- APP [extracellular region] -> MAPT [extracellular region] (WikiPathways WP5120)
- DAB1 [extracellular region] -| MAP1B [extracellular region]
- DAB1 [extracellular region] binds VLDLR [extracellular region] (Reactome R-HSA-8866376)
- DAB1 [extracellular region] binds RELN [extracellular region] (Reactome R-HSA-8866376)
- RELN [extracellular region] binds PAFAH1B1 [extracellular region] (PMID 28265585, 9291945)
- RELN [extracellular region] binds VLDLR [extracellular region] (Reactome R-HSA-8866376)
- RELN [extracellular region] modifies LRP8 [extracellular region] (PMID 23209795, 23758727)
- PAFAH1B1 [extracellular region] -> DAB1 [extracellular region] (PMID 28265585, 17330141)
- PAFAH1B1 [extracellular region] -> NDEL1 [extracellular region] (PMID 11163259)
- LRP8 [extracellular region] is linked to VLDLR [extracellular region] (PMID 34665432, 34929721)
- PLXND1 [extracellular region] binds SEMA4A [extracellular region] (Reactome R-HSA-416690)
- CDK5R1 [extracellular region] -> CDK5 [extracellular region] (PMID 10604467)
- CDK5R1 [extracellular region] -> MAPT [extracellular region] (WikiPathways WP5124)
- CDK5 [extracellular region] -> NDEL1 [extracellular region] (PMID 12796778, 22114287, 30651536)
- CDK5 [extracellular region] -> MAPT [extracellular region] (WikiPathways WP2059)
- DLL1 [extracellular region] -> NOTCH1 [extracellular region] (KEGG Pathway mmu04330)
- GSK3B [extracellular region] -> CDK5 [extracellular region] (PMID 35358667)
- GSK3B [extracellular region] -| PSEN1 [extracellular region] (PMID 32668971, 35745273)
- GSK3B [extracellular region] -| MAPT [extracellular region] (WikiPathways WP2038)
- ID1 [extracellular region] -| TCF4 [extracellular region] (PMID 9242638)
- ID1 [extracellular region] -| TCF3 [extracellular region] (PMID 9242638)
- GHRL -> STAT3 [extracellular region] (PMID 32528831, 31421834)
- SOX2 is linked to ASCL1 (PMID 33011856, 33433737, 33023162)
- SOX2 is linked to NEUROD1 (PMID 35505776, 35537586, 35728670)
- ASCL1 is linked to TCF4 [extracellular region] (PMID 17878293)
- ASCL1 binds TCF3 [extracellular region]
- ID2 [extracellular region] -| TCF4 [extracellular region] (PMID 9242638)
- ID2 [extracellular region] -| TCF3 [extracellular region] (PMID 9242638)
- RET [extracellular region] -> STAT3 [extracellular region] (PMID 25047660, 34207842)
- NUMBL [extracellular region] -| NOTCH1 [extracellular region] (KEGG Pathway map04330)
- NUMBL [extracellular region] is linked to NUMB (LOC101928143) [extracellular region] (PMID 34124033, 31129078, 35104799)
- NUMB (LOC101928143) [extracellular region] -| NOTCH1 [extracellular region] (KEGG Pathway hsa04330)
- NEURL1 [extracellular region] -| JAG1 [extracellular region]
- NEURL1 [extracellular region] -| NOTCH1 [extracellular region]
- JAG1 [extracellular region] -| NOTCH1 [extracellular region] (KEGG Pathway hsa04330)
- MEF2C [extracellular region] is linked to MECP2 [extracellular region] (PMID 35408913)
- MECP2 [extracellular region] -| BDNF [extracellular region] (PMID 14593183)
- BDNF [extracellular region] -> NGFR [extracellular region] (KEGG Pathway mmu04010)
- BDNF [extracellular region] -> NTRK1 [extracellular region] (KEGG Pathway mmu04010)
- BDNF [extracellular region] -> NTRK2 [extracellular region] (KEGG Pathway mmu04010)
- NTRK1 [extracellular region] -> STAT3 [extracellular region] (PMID 34066153, 31838083)
- NTRK1 [extracellular region] is linked to NGFR [extracellular region] (PMID 34948057)
- NTRK1 [extracellular region] -> NGF [extracellular region] (PMID 35264466, 35346305)
- NTRK1 [extracellular region] is linked to NTRK2 [extracellular region] (PMID 35328221, 35366592)
- MARK2 [extracellular region] -| MAPT [extracellular region] (WikiPathways wp2038)
- MARK2 [extracellular region] -| MAP2 [extracellular region] (PMID 18045904)
- DISC1 [extracellular region] -> NDEL1 [extracellular region] (PMID 17202468, 29103808)
- FAIM [extracellular region] binds NGF [extracellular region] (PMID 15520226, 33425889)
- CXCL12 [extracellular region] -> STAT3 [extracellular region] (PMID 34580847, 35462338, 35264069)

Also drawn, without a connecting line: NTRK3 [extracellular region]; PAX6; MRE11A; NUMB (LOC101928143); KDM1A [extracellular region]; RET [extracellular region]; APP [extracellular region]; AGRN [extracellular region]

Gene products (57): HES1, APP, NEURL1, AGRN, NOTCH1, ERBB4, SOX2, MECP2, MAP1B, KDM1A, NEUROD1, BDNF, RET, SEMA4A, PAX6, MRE11, GHRL, ID1, ID2, TCF3, TCF4, NEUROG3, MEF2C, NTRK3, NTRK1, NTRK2, FAIM, NGF, PLXND1, CXCL12, NGFR, PSEN1, DAB1, DISC1, MAP2, NUMBL, LRP8, RELN, VLDLR, NDEL1, LOC101928143, MARK2, MAPT, PAFAH1B1, RTN4, RTN4R, STAT3, JAG1, DLL1, HEY1, GSK3B, CDK5R1, CDK5, NRG1, ASCL1, MYC, IL17A

Diagram labels: Supporting cells; Negative regulation of neurogenesis; Horizontal basal cells; Both positive and negative regulation in neurogenesis; ORN mature; Globose basal cells; Positive regulation of neurogenesis; Legend; Stimulation; Inhibition; Coexistence relation; Binding
References:
- Ho HY et al. (2020) Tricetin Suppresses Migration and Presenilin-1 Expression of Nasopharyngeal Carcinoma through Akt/GSK-3β Pathway. Am J Chin Med. PMID 32668971
- Toyo-oka K et al. (2003) 14-3-3epsilon is important for neuronal migration by binding to NUDEL: a molecular explanation for Miller-Dieker syndrome. Nat Genet. PMID 12796778
- Liqing Wang 1, Chao Yu 2, Xiaobo Sun 3, Sun-On Chan (2018) Dynamic expression of p75 NTR and Lingo-1 during development of mouse retinofugal pathway Neurosci Lett. PMID 30201307
- Zheng M et al. (2022) CXCL12 inhibits hair growth through CXCR4. Biomed Pharmacother. PMID 35462338
- Hoeing K et al. (2011) Presenilin-1 processing of ErbB4 in fetal type II cells is necessary for control of fetal lung maturation. Biochim Biophys Acta. PMID 21195117
- Flora A et al. (2007) The E-protein Tcf4 interacts with Math1 to regulate differentiation of a specific subset of neuronal progenitors. Proc Natl Acad Sci U S A. PMID 17878293
- Pandey JP et al. (2011) A Cdk5-dependent switch regulates Lis1/Ndel1/dynein-driven organelle transport in adult axons. J Neurosci. PMID 22114287
- Santos D et al. (2022) Microplastics- and copper-induced changes in neurogenesis and DNA methyltransferases in the early life stages of zebrafish. Chem Biol Interact. PMID 35728670
- Zhang H et al. (2020) Interleukin-27 decreases ghrelin production through signal transducer and activator of transcription 3-mechanistic target of rapamycin signaling. Acta Pharm Sin B. PMID 32528831
- Xabier de Martin 1,Reza Sodaei 1 andGabriel Santpere (2021) settings Open AccessReview Mechanisms of Binding Specificity among bHLH Transcription Factors .
- Hellwig S et al. (2012) Reelin together with ApoER2 regulates interneuron migration in the olfactory bulb. PLoS One. PMID 23209795
- Engert J et al. (2021) Evaluation of the Neurogenic Potential in the Rat Inferior Colliculus from Early Postnatal Days Until Adulthood. Mol Neurobiol. PMID 33011856
- Kawaguchi D et al. (2013) Dll1 maintains quiescence of adult neural stem cells and segregates asymmetrically during mitosis. Nat Commun. PMID 23695674
- Ye F et al. (2017) DISC1 Regulates Neurogenesis via Modulating Kinetochore Attachment of Ndel1/Nde1 during Mitosis. Neuron. PMID 29103808
- Tanaka T et al. (2022) Dendritic distribution of CDK5 mRNA and p35 mRNA, and a glutamate-responsive increase of CDK5/p25 complex contribute to tau hyperphosphorylation. Biochim Biophys Acta Gen Subj. PMID 35358667
- Liu J et al. (2018) Ghrelin prevents articular cartilage matrix destruction in human chondrocytes. Biomed Pharmacother. PMID 29291551
- Marc P. Forrest,Adrian J. Waite,Enca Martin-Rendon,Derek J. Blake (2013) Knockdown of Human TCF4 Affects Multiple Signaling Pathways Involved in Cell Survival, Epithelial to Mesenchymal Transition and Neuronal Differentiation PEER-REVIEWED.
- Alunni A et al. (2013) Notch3 signaling gates cell cycle entry and limits neural stem cell amplification in the adult pallium. Development. PMID 23863484
- Counts SE et al. (2001) The regulation of presenilin-1 by nerve growth factor. J Neurochem. PMID 11158238
- Su J et al. (2013) Contributions of VLDLR and LRP8 in the establishment of retinogeniculate projections. Neural Dev. PMID 23758727
- Heldsinger A et al. (2014) Ghrelin induces leptin resistance by activation of suppressor of cytokine signaling 3 expression in male rats: implications in satiety regulation. Endocrinology. PMID 25060362
- Robledinos-Antón N et al. (2020) TAZ Represses the Neuronal Commitment of Neural Stem Cells. Cells. PMID 33023162
- Langlands K et al. (1997) Differential interactions of Id proteins with basic-helix-loop-helix transcription factors. J Biol Chem. PMID 9242638
- Yamada Y et al. (2021) Clinical and Biological Features of Neuroendocrine Prostate Cancer. Curr Oncol Rep. PMID 33433737
- Simone Mesman, Reinier Bakker, Marten P. Smidt (2020) Tcf4 is required for correct brain development during embryogenesis Elsevier.
- Al-Harbi NO et al. (2022) Lck signaling inhibition causes improvement in clinical features of psoriatic inflammation through reduction in inflammatory cytokines in CD4+ T cells in imiquimod mouse model. Cell Immunol. PMID 35576719
- Chai X et al. (2016) How does Reelin signaling regulate the neuronal cytoskeleton during migration? Neurogenesis (Austin). PMID 28265585
- Sole C et al. (2004) The death receptor antagonist FAIM promotes neurite outgrowth by a mechanism that depends on ERK and NF-kapp B signaling. J Cell Biol. PMID 15520226
- Jie Yang, John R Horton, Jia Li, Yun Huang, Xing Zhang, Robert M Blumenthal, Xiaodong Cheng (2019) Structural basis for preferential binding of human TCF4 to DNA containing 5-carboxylcytosine .
- Taya S et al. (2007) DISC1 regulates the transport of the NUDEL/LIS1/14-3-3epsilon complex through kinesin-1. J Neurosci. PMID 17202468
- Mukherjee S et al. (2016) REST regulation of gene networks in adult neural stem cells. Nat Commun. PMID 27819263
- Yue CH et al. (2021) RET Regulates Human Medullary Thyroid CancerCell Proliferation through CDK5 and STAT3 Activation. Biomolecules. PMID 34207842
- Guo J et al. (2022) C-X-C motif chemokine ligand 12 (CXCL12)/C-X-C motif chemokine receptor 7(CXCR7) regulates epithelial-mesenchymal transition process and promotes the metastasis of esophageal cancer by activating signal transducer and activator of transcription 3 (STAT3) pathway. Bioengineered. PMID 35264069
- Sheng X et al. (2022) The Bioinformatical Identification of Potential Biomarkers in Heart Failure Diagnosis and Treatment. Genet Res (Camb). PMID 35645616
- Patrick GN et al. (1999) Conversion of p35 to p25 deregulates Cdk5 activity and promotes neurodegeneration. Nature. PMID 10604467
- Pohlkamp T et al. (2017) Functional Roles of the Interaction of APP and Lipoprotein Receptors. Front Mol Neurosci. PMID 28298885
- Clark GD et al. (1997) Predominant localization of the LIS family of gene products to Cajal-Retzius cells and ventricular neuroepithelium in the developing human cortex. J Neuropathol Exp Neurol. PMID 9291945
- He R et al. (2021) Knockdown of Lingo-1 by short hairpin RNA promotes cognitive function recovery in a status convulsion model. 3 Biotech. PMID 34221810
- Powell JC et al. (2009) Association between Presenilin-1 and TRAF6 modulates regulated intramembrane proteolysis of the p75NTR neurotrophin receptor. J Neurochem. PMID 19012753
- Koopman B et al. (2022) Detection ofNTRKFusions and TRK Expression and Performance of pan-TRK Immunohistochemistry in Routine Diagnostics: Results from a Nationwide Community-Based Cohort. Diagnostics (Basel). PMID 35328221
- Trouvilliez S et al. (2022) Direct interaction of TrkA/CD44v3 is essential for NGF-promoted aggressiveness of breast cancer cells. J Exp Clin Cancer Res. PMID 35346305
- Qian Y et al. (2014) KIF5B-RET fusion kinase promotes cell growth by multilevel activation of STAT3 in lung cancer. Mol Cancer. PMID 25047660
- Abdelhamid M et al. (2022) ProbioticBifidobacterium breveMCC1274 Mitigates Alzheimer's Disease-Related Pathologies in Wild-Type Mice. Nutrients. PMID 35745273
- Regua AT et al. (2021) TrkA Interacts with and Phosphorylates STAT3 to Enhance Gene Transcription and Promote Breast Cancer Stem Cells in Triple-Negative and HER2-Enriched Breast Cancers. Cancers (Basel). PMID 34066153
- Li H et al. (2022) Colony‑stimulating factor CSF2 mediates the phenotypic plasticity of small‑cell lung cancer by regulating the p‑STAT3/MYC pathway. Oncol Rep. PMID 35583004
- Gavín R et al. (2010) Involvement of Dab1 in APP processing and beta-amyloid deposition in sporadic Creutzfeldt-Jakob patients. Neurobiol Dis. PMID 19853035
- Ianni A et al. (2021) Depletion ofNumbandNumblikein Murine Lung Epithelial Cells Ameliorates Bleomycin-Induced Lung Fibrosis by Inhibiting the β-Catenin Signaling Pathway. Front Cell Dev Biol. PMID 34124033
- Sasaki S et al. (2000) A LIS1/NUDEL/cytoplasmic dynein heavy chain complex in the developing and adult nervous system. Neuron. PMID 11163259
- Gao C et al. (2017) Roles of p75NTR in Maintaining Brain Hemostasis and the Implications for p75NTR-targeted Therapies. Curr Alzheimer Res. PMID 28110636
- Xiong W et al. (2021) SDF-1/CXCR4 axis promotes osteogenic differentiation of BMSCs through the JAK2/STAT3 pathway. Folia Histochem Cytobiol. PMID 34580847
- Paul J Hanson,Veena Lin,Bruce M McManus (2019) Differential Expression of NRG1-ERBB4-PSEN1-NUP98 (NEPN) Signaling Axis as Potential Blood-Based Biomarkers for Viral Myocarditis Pathology.
- Ohtsuka T et al. (2001) Roles of the basic helix-loop-helix genes Hes1 and Hes5 in expansion of neural stem cells of the developing brain. J Biol Chem. PMID 11399758
- Lombe CP et al. (2022) Bioinformatics Prediction and Analysis of MicroRNAs and Their Targets as Biomarkers for Prostate Cancer: A Preliminary Study. Mol Biotechnol. PMID 34665432
- Barabás K et al. (2021) Live-Cell Imaging of Single Neurotrophin Receptor Molecules on Human Neurons in Alzheimer's Disease. Int J Mol Sci. PMID 34948057
- Clark LE et al. (2022) VLDLR and ApoER2 are receptors for multiple alphaviruses. Nature. PMID 34929721
- Terabayashi T et al. (2007) Polarity-regulating kinase partitioning-defective 1/microtubule affinity-regulating kinase 2 negatively regulates development of dendrites on hippocampal neurons. J Neurosci. PMID 18045904
- Meng-xi Xiu, Yuan-meng Liu, Bo-hai Kuang (2020) The oncogenic role of Jagged1/Notch signaling in cancer Elsevier.
- Fritzsch B (2021) An Integrated Perspective of Evolution and Development: From Genes to Function to Ear, Lateral Line and Electroreception. Diversity (Basel). PMID 35505776
- Wang N et al. (2019) Numb deficiency causes impaired trafficking of mGlu5 in neurons and autistic-like behaviors. Neurosci Lett. PMID 31129078
- Saliba J et al. (2022) Standardized evidence-based approach for assessment of oncogenic and clinical significance of NTRK fusions. Cancer Genet. PMID 35366592
- Lin C et al. (2020) Nerve growth factor (NGF)-TrkA axis in head and neck squamous cell carcinomatriggers EMT and confers resistance to the EGFR inhibitor erlotinib. Cancer Lett. PMID 31838083
- Wang QH et al. (2016) Intramuscular delivery of p75NTR ectodomain by an AAV vector attenuates cognitive deficits and Alzheimer's disease-like pathologies in APP/PS1 transgenic mice. J Neurochem. PMID 26991827
- Yi C et al. (2021) Inactive variants of death receptor p75NTRreduce Alzheimer's neuropathology by interfering with APP internalization. EMBO J. PMID 33258176
- Loers G et al. (2022) The Cell Adhesion Molecule L1 Interacts with Methyl CpG Binding Protein 2 via Its Intracellular Domain. Int J Mol Sci. PMID 35408913
- Lee HJ et al. (2022) Characterization of KRC-108 as a TrkA Kinase Inhibitor with Anti-Tumor Effects. Biomol Ther (Seoul). PMID 35264466
- Wang B et al. (2022) Numb and Numblike regulate sarcomere assembly and maintenance. J Clin Invest. PMID 35104799
- Liang ZT et al. (2019) Ghrelin up-regulates cartilage-specific genes via the ERK/STAT3 pathway in chondrocytes of patients with adolescent idiopathic scoliosis. Biochem Biophys Res Commun. PMID 31421834
- Chapman DE et al. (2019) Regulation of in vivo dynein force production by CDK5 and 14-3-3ε and KIAA0528. Nat Commun. PMID 30651536
- Kelkawi AHA et al. (2022) Differentiation of PC12 cell line into neuron by Valproic acid encapsulated in the stabilized core-shell liposome-chitosan Nano carriers. Int J Biol Macromol. PMID 35537586
- Chen WG et al. (2003) Derepression of BDNF transcription involves calcium-dependent phosphorylation of MeCP2. Science. PMID 14593183
- López-López S et al. (2021) NOTCH4 Exhibits Anti-Inflammatory Activity in Activated Macrophages by Interfering With Interferon-γ and TLR4 Signaling. Front Immunol. PMID 34925319
- Coccia E et al. (2020) FAIMIs Regulated by MiR-206, MiR-1-3p and MiR-133b. Front Cell Dev Biol. PMID 33425889
- Zhihua Gao, Roseline Godbout (2012) Reelin-Disabled-1 signaling in neuronal migration: splicing takes the stage .
- Zhang G et al. (2007) The Pafah1b complex interacts with the reelin receptor VLDLR. PLoS One. PMID 17330141
- Li Z et al. (2018) Integrative computational evaluation of genetic markers for Alzheimer's disease. Saudi J Biol Sci. PMID 30108454
- Zhang Q et al. (2022) Induction of Transcriptional Inhibitor Hairy and Enhancer of Split Homolog-1 and the Related Repression of Tumor-Suppressor Thioredoxin-Interacting Protein Are Important Components of Cell-Transformation Program Imposed by Oncogenic Kinase Nucleophosmin-Anaplastic Lymphoma Kinase. Am J Pathol. PMID 35640677